iECNA114_1301: Cysteine Metabolism
Organism: Escherichia coli NA114
15 reactions and 25 genes.
The model file names no subsystems; reactions are grouped by the subsystem or pathway that their identifiers have in BiGG, VMH, KEGG or MetaCyc, so a group may be only a fragment of its pathway.

1. Alanyl aminopeptidase (cys-gly), EC 3.4.11.2, 3.4.13.18, 3.4.11.23, 3.4.11.1, 3.4.13.-
   Cys Gly + H2O -> L-Cysteine + Glycine  (cytosol)
   Genes: pepD [ECNA114_0257] or pepN [ECNA114_1018] or pepA [ECNA114_4483] or pepB [ECNA114_2601]

2. Cysteine Desulfhydrase, EC 4.4.1.28, 4.4.1.8, 4.4.1.1
   L-Cysteine + H2O -> Hydrogen sulfide + Ammonium + Pyruvate  (cytosol)
   Genes: tnaA [ECNA114_3857] or metC [ECNA114_3089]

3. Cysteine synthase, EC 2.5.1.47, 2.5.1.65
   O-Acetyl-L-serine + Hydrogen sulfide -> Acetate + L-Cysteine + H+  (cytosol)
   Genes: cysK [ECNA114_2491] or cysM [ECNA114_2497]

4. D-cysteine desulfhydrase, EC 4.4.1.15
   D-Cysteine + H2O -> Hydrogen sulfide + Ammonium + Pyruvate  (cytosol)
   Genes: yedO [ECNA114_2010]

5. L-cysteine sulfinic acid desulfurase, EC 4.1.1.12, 4.4.1.1
   3-Sulfino-L-alanine + 2 H+ -> L-Alanine + Sulfur dioxide  (cytosol)
   Genes: ECNA114_2850

6. 3-mercaptopyruvate sulfurtransferase, EC 2.8.1.2
   Hydrogen cyanide + Mercaptopyruvate -> H+ + Pyruvate + Thiocyanate  (cytosol)
   Genes: sseA [ECNA114_2599]

7. Sulfate adenyltransferase, EC 2.7.7.4
   ATP + GTP + H2O + Sulfate -> Adenosine 5'-phosphosulfate + GDP + Phosphate + Diphosphate  (cytosol)
   Genes: cysN [ECNA114_2790] and cysD [ECNA114_2791]

8. Adenylyl-sulfate kinase, EC 2.7.1.25
   Adenosine 5'-phosphosulfate + ATP -> ADP + H+ + 3'-Phosphoadenylyl sulfate  (cytosol)
   Genes: cysC [ECNA114_2789]

9. Phosphoadenylyl-sulfate reductase (thioredoxin), EC 1.8.4.8
   3'-Phosphoadenylyl sulfate + Reduced thioredoxin -> 2 H+ + Adenosine 3',5'-bisphosphate + Sulfite + Oxidized thioredoxin  (cytosol)
   Genes: (cysH [ECNA114_2793] and trxC [ECNA114_2655]) or (cysH [ECNA114_2793] and trxA [ECNA114_3919])

10. 3',5'-bisphosphate nucleotidase, EC 3.1.3.7, 3.1.3.97
   H2O + Adenosine 3',5'-bisphosphate -> AMP + Phosphate  (cytosol)
   Genes: cysQ [ECNA114_4437]

11. Sulfite reductase (NADPH2), EC 1.8.1.2
   5 H+ + 3 NADPH + Sulfite -> 3 H2O + Hydrogen sulfide + 3 NADP+  (cytosol)
   Genes: cysI [ECNA114_2794] and cysJ [ECNA114_2795]

12. Phosphoadenylyl-sulfate reductase (glutaredoxin), EC 1.8.4.8
   Glutaredoxin (reduced) + 3'-Phosphoadenylyl sulfate -> Glutaredoxin (oxidized) + 2 H+ + Adenosine 3',5'-bisphosphate + Sulfite  (cytosol)
   Genes: (cysH [ECNA114_2793] and grxA [ECNA114_0791]) or (cysH [ECNA114_2793] and grxB [ECNA114_1122]) or (cysH [ECNA114_2793] and ydhD [ECNA114_1701]) or (cysH [ECNA114_2793] and grxC [ECNA114_3763])

13. Serine O-acetyltransferase, EC 2.3.1.30
   Acetyl-CoA + L-Serine <-> O-Acetyl-L-serine + CoA  (cytosol)
   Genes: cysE [ECNA114_3760]

14. O-acetyl-L-serine sulfhydrylase, EC 2.5.1.47
   O-Acetyl-L-serine + Thiosulfate -> Acetate + S-Sulfo-L-cysteine  (cytosol)
   Genes: cysM [ECNA114_2497]

15. S-sulfo-L-cysteine sulfite lyase
   2 Reduced glutathione + S-Sulfo-L-cysteine -> L-Cysteine + Oxidized glutathione + H+ + Sulfite  (cytosol)

Genes: cysC, pepD, pepN, pepA, pepB, cysQ, yedO, tnaA, metC, cysK, cysM, ECNA114_2850, sseA, cysH, trxC, trxA, grxA, grxB, ydhD, grxC, cysN, cysD, cysE, cysI, cysJ